# CHEBI:166824+CHEBI:53000+HLA-DQA2+HLA-DQB1
Organism: Homo sapiens
Identifier: complex of CHEBI:166824_CHEBI:53000_P01906_P01920

Regulation collected from pathway and interaction resources:
- LAG3 (Lymphocyte activation gene 3 protein) inhibits CHEBI:166824+CHEBI:53000+HLA-DQA2+HLA-DQB1 [SIGNOR; PMID 35413245]